MNXR193967: Kdo2-lipid IVA acyltransferase

Reaction: alpha-Kdo-(2->4)-alpha-Kdo-(2->6)-lipid IVA (Brucella) + O-(S-hexadecanoylpantetheine-4'-phosphoryl)-L-serine residue = alpha-Kdo-(2->4)-alpha-Kdo-(2->6)-(palmitoyl)-lipid IVA (Brucella) + a soluble [acyl-carrier protein]
Mass and charge balanced.
EC numbers: 2.3.1.241 (Kdo2-lipid IVA acyltransferase)

The same reaction in each source database:
- MetaCyc RXN2B4Q-56: a palmitoyl-[acp] + alpha-Kdo-(2->4)-alpha-Kdo-(2->6)-lipid IVA (Brucella) => alpha-Kdo-(2->4)-alpha-Kdo-(2->6)-(palmitoyl)-lipid IVA (Brucella) + a soluble [acyl-carrier protein]
